Mitotic checkpoint complex (MCC)

Organism: Homo sapiens

Subunits
Mitotic checkpoint serine/threonine-protein kinase BUB1 beta (BUB1B, UniProt O60566), EC 2.7.11.1. Essential component of the mitotic checkpoint. Required for normal mitosis progression. The mitotic checkpoint delays anaphase until all chromosomes are properly attached to the mitotic spindle. One of its checkpoint functions is to inhibit the activity of the anaphase-promoting complex/cyclosome (APC/C) by blocking the binding of CDC20 to APC/C, independently of its kinase activity. The other is to monitor kinetochore activities that depend on the kinetochore motor CENPE. Required for kinetochore localization of CENPE. Negatively regulates PLK1 activity in interphase cells and suppresses centrosome amplification. Also implicated in triggering apoptosis in polyploid cells that exit aberrantly from mitotic arrest. May play a role for tumor suppression
Mitotic checkpoint protein BUB3 (BUB3, UniProt O43684). Has a dual function in spindle-assembly checkpoint signaling and in promoting the establishment of correct kinetochore-microtubule (K-MT) attachments. Promotes the formation of stable end-on bipolar attachments. Necessary for kinetochore localization of BUB1. Regulates chromosome segregation during oocyte meiosis. The BUB1/BUB3 complex plays a role in the inhibition of anaphase-promoting complex or cyclosome (APC/C) when spindle-assembly checkpoint is activated and inhibits the ubiquitin ligase activity of APC/C by phosphorylating its activator CDC20. This complex can also phosphorylate MAD1L1.
Cell division cycle protein 20 homolog (CDC20, UniProt Q12834). Required for full ubiquitin ligase activity of the anaphase promoting complex/cyclosome (APC/C) and may confer substrate specificity upon the complex. Is regulated by MAD2L1: in metaphase the MAD2L1-CDC20-APC/C ternary complex is inactive and in anaphase the CDC20-APC/C binary complex is active in degrading substrates. The CDC20-APC/C complex positively regulates the formation of synaptic vesicle clustering at active zone to the presynaptic membrane in postmitotic neurons. CDC20-APC/C-induced degradation of NEUROD2 induces presynaptic differentiation.
Mitotic spindle assembly checkpoint protein MAD2A (MAD2L1, UniProt Q13257). Component of the spindle-assembly checkpoint that prevents the onset of anaphase until all chromosomes are properly aligned at the metaphase plate. Required for the execution of the mitotic checkpoint which monitors the process of kinetochore-spindle attachment and inhibits the activity of the anaphase promoting complex by sequestering CDC20 until all chromosomes are aligned at the metaphase plate.